# Chondroitin sulfate N-acetylgalactosaminyltransferase 2 (gene CSGALNACT2, UniProt Q8N6G5, HMDBP03197, locus 10q11.21); also called Beta4GalNAcT-2, Chondroitin beta-1,4-N-acetylgalactosaminyltransferase 2, GalNAcT-2

Organism: Homo sapiens
Type: enzyme
EC: 2.4.1.174
Location: Golgi apparatus; Golgi stack membrane; Single-pass type II membrane protein (Probable)
General function: Involved in transferase activity, transferring hexosyl groups
Specific function: Transfers 1,4-N-acetylgalactosamine (GalNAc) from UDP-GalNAc to the non-reducing end of glucuronic acid (GlcUA). Required for addition of the first GalNAc to the core tetrasaccharide linker and for elongation of chondroitin chains.
Domains: CHGN (PF05679)

## Reactions
Uridine diphosphate-N-acetylgalactosamine + beta-D-glucuronyl-(1->3)-D-galactosyl-proteoglycan = Uridine 5'-diphosphate + N-acetyl-D-galactosaminyl-(1->4)-beta-D-glucuronyl-(1->3)-beta-D-galactosylproteoglycan (experimental data)
UDP-N-acetyl-D-galactosamine+ = UDP+ (experimental data; R05929)

## Pathways
Glycosaminoglycan biosynthesis - chondroitin sulfate / dermatan sulfate (map00532)

## Associated metabolites
Uridine diphosphate-N-acetylgalactosamine; Manganese; Uridine 5'-diphosphate

## Gene Ontology
Biological process: dermatan sulfate proteoglycan biosynthetic process, polysaccharide chain biosynthetic process; chondroitin sulfate biosynthetic process; chondroitin sulfate proteoglycan biosynthetic process, polysaccharide chain biosynthetic process
Cellular component: integral to Golgi membrane; Golgi cisterna membrane
Component: cell part; golgi cisterna membrane; golgi membrane; organelle membrane; membrane
Function: catalytic activity; transferase activity; transferase activity, transferring hexosyl groups; transferase activity, transferring glycosyl groups
Molecular function: glucuronylgalactosylproteoglycan 4-beta-N-acetylgalactosaminyltransferase activity; acetylgalactosaminyltransferase activity; metal ion binding

## References
PMID 14702039, PMID 15489334, PMID 17974005, PMID 12446672, PMID 11483580, PMID 12433924